RHEA:38427: 1-hexadecanoyl-2,3-di-(9Z)-octadecenoyl-sn-glycerol + H2O = 2,3-di-(9Z)-octadecenoyl-sn-glycerol + hexadecanoate + H(+)

Left side:
- 1-hexadecanoyl-2,3-di-(9Z)-octadecenoyl-sn-glycerol [1-palmitoyl-2,3-dioleoyl-sn-glycerol]: CHEBI:75847; formula C55H102O6, charge 0; SMILES CCCCCCCC/C=C\CCCCCCCC(=O)OC[C@@H](COC(=O)CCCCCCCCCCCCCCC)OC(=O)CCCCCCC/C=C\CCCCCCCC
- H2O [water]: CHEBI:15377; formula H2O, charge 0; SMILES O
Right side:
- 2,3-di-(9Z)-octadecenoyl-sn-glycerol [2,3-dioleoyl-sn-glycerol]: CHEBI:75824; formula C39H72O5, charge 0; SMILES CCCCCCCC/C=C\CCCCCCCC(=O)OC[C@@H](CO)OC(=O)CCCCCCC/C=C\CCCCCCCC
- hexadecanoate: CHEBI:7896; formula C16H31O2, charge -1; SMILES CCCCCCCCCCCCCCCC(=O)[O-]
- H(+) [hydron]: CHEBI:15378; formula H, charge 1; SMILES [H+]
Reaction SMILES (left to right): CCCCCCCC/C=C\CCCCCCCC(=O)OC[C@@H](COC(=O)CCCCCCCCCCCCCCC)OC(=O)CCCCCCC/C=C\CCCCCCCC.[H]O[H]>>CCCCCCCC/C=C\CCCCCCCC(=O)OC[C@@H](CO)OC(=O)CCCCCCC/C=C\CCCCCCCC.CCCCCCCCCCCCCCCC(=O)[O-].[H+]
Status: approved, chemically balanced.
Gene Ontology function: GO:0004806 triacylglycerol lipase activity
Specific form of: a triacyl-sn-glycerol + H2O = a 2,3-diacyl-sn-glycerol + a fatty acid + H(+) (RHEA:38499)

Enzymes curated in Swiss-Prot (4 proteins, 4 organisms):
- Mus musculus (Mouse): Pnpla2, Patatin-like phospholipase domain-containing protein 2 (Q8BJ56; physiological direction left-to-right; experimental; PMID:23066022)
- Bos taurus (Bovine): PNPLA2, Patatin-like phospholipase domain-containing protein 2 (Q2KI18; physiological direction left-to-right; by similarity)
- Homo sapiens (Human): PNPLA2, Patatin-like phospholipase domain-containing protein 2 (Q96AD5; physiological direction left-to-right; by similarity)
- Rattus norvegicus (Rat): Pnpla2, Patatin-like phospholipase domain-containing protein 2 (P0C548; physiological direction left-to-right; by similarity)

Literature: PMID:23066022
